Organism: Homo sapiens
Source: miRTarBase
Content: experimentally tested microRNA to target interactions; genes are those of the organism named

Repressed targets with strong evidence (1):
- NDUFS1 (NADH:ubiquinone oxidoreductase core subunit S1): Immunohistochemistry (IHC), Luciferase reporter assay, qRT-PCR, Western blotting (site AAGCACCUUGUCAAGCUGGGUAA, AACAGAAUAUCACAGACUGGGUG); PMID 33978320

Weak evidence from HITS-CLIP, PMID 19536157 (2):
- NEGR1 (neuronal growth regulator 1)
- SARM1 (sterile alpha and TIR motif containing 1)

Weak evidence from HITS-CLIP, PMID 23313552 (7):
- TRIM58 (tripartite motif containing 58)
- ZFPM1 (zinc finger protein, FOG family member 1)
- ZYG11A (zyg-11 family member A, cell cycle regulator)
- SLC35E1 (solute carrier family 35 member E1)
- ITGA5 (integrin subunit alpha 5)
- ZNF785 (zinc finger protein 785)
- CDK6 (cyclin dependent kinase 6)

Weak evidence from HITS-CLIP, PMID 23706177 (1):
- STAT2 (signal transducer and activator of transcription 2)

Weak evidence from HITS-CLIP, PMID 23824327 (7):
- ABCA12 (ATP binding cassette subfamily A member 12)
- FHL2 (four and a half LIM domains 2)
- FUS (FUS DNA/RNA binding protein)
- KCTD7 (potassium channel tetramerization domain containing 7)
- PNRC1 (proline rich nuclear receptor coactivator 1)
- PRXL2A (peroxiredoxin like 2A)
- RBM27 (RNA binding motif protein 27)

Weak evidence from HITS-CLIP, PMID 27418678 (1):
- YIPF4 (Yip1 domain family member 4)

Weak evidence from PAR-CLIP, PMID 20371350 (8):
- ATF7IP (activating transcription factor 7 interacting protein)
- HSPA5 (heat shock protein family A (Hsp70) member 5)
- L2HGDH (L-2-hydroxyglutarate dehydrogenase)
- PRIM1 (DNA primase subunit 1)
- SDE2 (spliceosome associated SDE2)
- ZDHHC18 (zDHHC palmitoyltransferase 18)
- ZNF670 (zinc finger protein 670)
- ZRANB1 (zinc finger RANBP2-type containing 1)

Weak evidence from PAR-CLIP, PMID 21572407 (1):
- VGLL2 (vestigial like family member 2)

Weak evidence from PAR-CLIP, PMID 22012620 (4):
SETD7, CCDC80, GARIN1A, TMEM74B

Weak evidence from PAR-CLIP, PMID 22100165 (1):
WNK3

Weak evidence from PAR-CLIP, PMID 22291592 (2):
PRMT3, GRIN2A

Weak evidence from PAR-CLIP, PMID 23446348 (2):
- DDX19B (DEAD-box helicase 19B)
- NIPAL1 (NIPA like domain containing 1)

Weak evidence from PAR-CLIP, PMID 23592263 (6):
- ARL8A (ARF like GTPase 8A)
- TNRC6B (trinucleotide repeat containing adaptor 6B)
- POLQ (DNA polymerase theta)
- REL (REL proto-oncogene, NF-kB subunit)
- SF3B3 (splicing factor 3b subunit 3)
- TAF13 (TATA-box binding protein associated factor 13)

Weak evidence from PAR-CLIP, PMID 23708386 (1):
RHEBL1

Weak evidence from PAR-CLIP, PMID 24398324 (3):
- SMCR8 (SMCR8-C9orf72 complex subunit)
- ORC4 (origin recognition complex subunit 4)
- ODF2L (outer dense fiber of sperm tails 2 like)

Weak evidence from PAR-CLIP, PMID 26701625 (2):
- RGP1 (RGP1 partner of RAB6A GEF complex)
- RAB1B (RAB1B, member RAS oncogene family)

Weak evidence from PAR-CLIP, PMID 27292025 (4):
GTF3C6, ORAI2, PIK3R2, NNT

microRNA: hsa-miR-3130-5p
